Organism: Neisseria meningitidis serogroup B (strain ATCC BAA-335 / MC58)

Sub-pathway: 5-amino-1-(5-phospho-D-ribosyl)imidazole from N(2)-formyl-N(1)-(5-phospho-D-ribosyl)glycinamide
Step 1 of 2: Phosphoribosylformylglycinamidine synthase, gene purL (NMB1996), UniProt Q9JXK5, EC 6.3.5.3
  N(2)-formyl-N(1)-(5-phospho-beta-D-ribosyl)glycinamide + L-glutamine + ATP + H2O = 2-formamido-N(1)-(5-O-phospho-beta-D-ribosyl)acetamidine + L-glutamate + ADP + phosphate + H(+) [RHEA:17129]
  Location: Cytoplasm
  Function: Phosphoribosylformylglycinamidine synthase involved in the purines biosynthetic pathway. Catalyzes the ATP-dependent conversion of formylglycinamide ribonucleotide (FGAR) and glutamine to yield formylglycinamidine ribonucleotide (FGAM) and glutamate.
  Evidence for the pathway: by sequence model
Step 2 of 2: Phosphoribosylformylglycinamidine cyclo-ligase, gene purM (NMB1252), UniProt Q9JZ80, EC 6.3.3.1
  2-formamido-N(1)-(5-O-phospho-beta-D-ribosyl)acetamidine + ATP = 5-amino-1-(5-phospho-beta-D-ribosyl)imidazole + ADP + phosphate + H(+) [RHEA:23032]
  Location: Cytoplasm
  Evidence for the pathway: by sequence model

Sub-pathway: 5-amino-1-(5-phospho-D-ribosyl)imidazole-4-carboxamide from 5-amino-1-(5-phospho-D-ribosyl)imidazole-4-carboxylate
Step 1 of 2: Phosphoribosylaminoimidazole-succinocarboxamide synthase, gene purC (NMB0757), UniProt Q9K063, EC 6.3.2.6
  5-amino-1-(5-phospho-D-ribosyl)imidazole-4-carboxylate + L-aspartate + ATP = (2S)-2-[5-amino-1-(5-phospho-beta-D-ribosyl)imidazole-4-carboxamido]succinate + ADP + phosphate + 2 H(+) [RHEA:22628]
  Evidence for the pathway: by sequence model

Sub-pathway: 5-formamido-1-(5-phospho-D-ribosyl)imidazole-4-carboxamide from 5-amino-1-(5-phospho-D-ribosyl)imidazole-4-carboxamide (10-formyl THF route)
Step 1 of 1: Bifunctional purine biosynthesis protein PurH, gene purH (NMB0983), UniProt Q9JZM7, EC 2.1.2.3, 3.5.4.10
  (6R)-10-formyltetrahydrofolate + 5-amino-1-(5-phospho-beta-D-ribosyl)imidazole-4-carboxamide = 5-formamido-1-(5-phospho-D-ribosyl)imidazole-4-carboxamide + (6S)-5,6,7,8-tetrahydrofolate [RHEA:22192]
  IMP + H2O = 5-formamido-1-(5-phospho-D-ribosyl)imidazole-4-carboxamide [RHEA:18445]
  Evidence for the pathway: by sequence model

Sub-pathway: IMP from 5-formamido-1-(5-phospho-D-ribosyl)imidazole-4-carboxamide
Step 1 of 1: Bifunctional purine biosynthesis protein PurH, gene purH (NMB0983), UniProt Q9JZM7, EC 2.1.2.3, 3.5.4.10
  (6R)-10-formyltetrahydrofolate + 5-amino-1-(5-phospho-beta-D-ribosyl)imidazole-4-carboxamide = 5-formamido-1-(5-phospho-D-ribosyl)imidazole-4-carboxamide + (6S)-5,6,7,8-tetrahydrofolate [RHEA:22192]
  IMP + H2O = 5-formamido-1-(5-phospho-D-ribosyl)imidazole-4-carboxamide [RHEA:18445]
  Evidence for the pathway: by sequence model

Sub-pathway: N(1)-(5-phospho-D-ribosyl)glycinamide from 5-phospho-alpha-D-ribose 1-diphosphate
Step 2 of 2: Phosphoribosylamine--glycine ligase, gene purD (NMB2151), UniProt Q9JXA3, EC 6.3.4.13
  5-phospho-beta-D-ribosylamine + glycine + ATP = N(1)-(5-phospho-beta-D-ribosyl)glycinamide + ADP + phosphate + H(+) [RHEA:17453]
  Cofactors: Mg(2+), Mn(2+)
  Evidence for the pathway: by sequence model

Pathway: IMP biosynthesis via de novo pathway (purine metabolism) in Neisseria meningitidis serogroup B (strain ATCC BAA-335 / MC58).
